Pathway figure: Graphical representation to elaborate on the possible mechanism underlying antioxidative and anti-inflammatory potential of A3 against the p-MCAO-induced brain injury
Paper: Post-Treatment of Synthetic Polyphenolic 1,3,4 Oxadiazole Compound A3, Attenuated Ischemic Stroke-Induced Neuroinflammation and Neurodegeneration. Arooj Mohsin Alvi, et al. Biomolecules. 2020 Jun;10(6):816. PMC7355474, F8
Text mining of the figure suggests these Homo sapiens genes: BCL2, TLR4, MAF

Caption: The graphical representation to elaborate on the possible mechanism underlying antioxidative and anti-inflammatory potential of A3 against the p-MCAO-induced brain injury. A3 causes Nrf2 activation and suppresses oxidative damage as indicated by elevated GST and GSH and reduced NO eventually leading to neuroprotection. ATRA blocks Nrf2 activation thereby leading to inhibition of endogenous antioxidative capacity. The majority of ROS and RNS are the products of oxygen metabolism in mitochondria. The superoxide anion produced is exported to the cytosol, and in the attempt to reduce the toxicity, some more reactive species are generated. These reactive species then cause degradation of DNA, lipids, and proteins. Under such conditions, the antioxidant response system (ARS) becomes activated to balance redox status. In our body, Nrf2 acts as a master regulator and is activated in response to stress via two mechanisms; a kinase-independent mechanism where reactive specie directly oxidize or nitrosylate the keap 1, a cysteine-rich protein that is bound to Nrf2 and thus releasing Nrf2. The other mechanism is kinase-dependent degradation, where a stressor such as glutamate, through activation of the Gq pathway, phosphorylate Nrf2. As a result, Nrf2 is transported into the nucleus where it displaces Bach1, a transcriptional repressor of ARE (antioxidant response elements), and heterodimerize with Maf and bind to ARE on DNA, eventually triggering transcriptional factors for NQO1, HO-1, and GST, thus increasing cellular defense against redox-modulators.
